MNXR184401: reaction in the MetaNetX namespace

Reaction: keto-D-fructose 1-phosphate [side 1] + Protein-Histidines [side 1] = D-fructose [side 2] + 3 H(+) [side 1] + N(pros)-phospho-L-histidine residue [side 1]
Mass and charge balanced. Transport between compartments.
Compounds:
- keto-D-fructose 1-phosphate (MNXM1102054; chebi:18105), C6H13O9P, charge 0, SMILES O=C(COP(=O)(O)O)[C@@H](O)[C@H](O)[C@H](O)CO
- Protein-Histidines (MNXM680853; seedM:cpd27934), C6H8N3O*2, charge 1, SMILES [*][NH2+][C@@H](CC1=CNC=N1)C([*])=O
- D-fructose (MNXM1363862; chebi:37721), C6H12O6, charge 0, SMILES OC[C@H]1OC(O)(CO)[C@@H](O)[C@@H]1O
- H(+) (MNXM1; mnx:PROTON), H, charge 1, SMILES [H+]
- N(pros)-phospho-L-histidine residue (MNXM726468; chebi:64837), C6H6N3O4P*2, charge -2, SMILES [*]N[C@@H](CC1=CN=CN1P(=O)([O-])[O-])C([*])=O

The same reaction in each source database:
- ModelSEED rxn42069: C10906 [outside] + PTSH-PHOSPHORYLATED [inside] = Protein-Histidines [inside] + keto-D-fructose 1-phosphate [inside]
